imidacloprid
Poeciliopsis lucida, Comparative Toxicogenomics Database, MeSH C082359

Effects on cell and tissue processes:
- Acetylcysteine inhibits the reaction [[[imidacloprid affects cellular response to chemical stimulus] which results in decreased metabolism of Tretinoin] which results in increased abundance of Tretinoin], in Hepatocytes, Cell Line, Tumor, Intracellular Space (PMID 35608517)
- imidacloprid affects cellular response to chemical stimulus, in Hepatocytes, Cell Line, Tumor, Intracellular Space (PMID 35608517)
- [imidacloprid affects cellular response to chemical stimulus] which affects the metabolism of Tretinoin, in Hepatocytes, Cell Line, Tumor, Intracellular Space (PMID 35608517)
- [[imidacloprid affects cellular response to chemical stimulus] which affects the metabolism of Tretinoin] which results in increased abundance of Alitretinoin, in Hepatocytes, Cell Line, Tumor, Intracellular Space (PMID 35608517)
- [imidacloprid affects cellular response to chemical stimulus] which results in decreased metabolism of Tretinoin, in Hepatocytes, Cell Line, Tumor, Intracellular Space (PMID 35608517)
- [[imidacloprid affects cellular response to chemical stimulus] which results in decreased metabolism of Tretinoin] which results in increased abundance of Tretinoin, in Hepatocytes, Cell Line, Tumor, Intracellular Space (PMID 35608517)
- [imidacloprid affects cellular response to chemical stimulus] which results in increased abundance of Tretinoin, in Hepatocytes, Cell Line, Tumor, Intracellular Space (PMID 35608517)
